Glucose-6-phosphate isomerase (gene GPI, UniProt Q3ZBD7, BMDBP01246, locus 18q22-q24)

Organism: Bos taurus
Type: enzyme
EC: 5.3.1.9, 5.1.3.-
General function: Carbohydrate transport and metabolism
Specific function: Besides it's role as a glycolytic enzyme, mammalian GPI can function as a tumor-secreted cytokine and an angiogenic factor (AMF) that stimulates endothelial cell motility. GPI is also a neurotrophic factor (Neuroleukin) for spinal and sensory neurons (By similarity).

Reactions
Fructose 6-phosphate <=> Glucose 6-phosphate
Beta-D-Glucose 6-phosphate <=> Fructose 6-phosphate
Beta-D-Glucose 6-phosphate <=> Glucose 6-phosphate
Beta-D-Fructose 6-phosphate <=> Glucose 6-phosphate

Associated metabolites
Glucose 6-phosphate

Pathways
Carbohydrate degradation; D-glyceraldehyde 3-phosphate and glycerone phosphate from D-glucose: step 2/4; Glycolysis (SMP0087222)